Norethynodrel
organism not stated, Comparative Toxicogenomics Database, MeSH D009641

Norethynodrel results in increased activity of protein:
- ESR1, ESR2 (PMID 10836199)

Norethynodrel binds to protein:
- AR (PMID 25349334)
